Pathway: NAD(+) biosynthesis
Organism: Shigella boydii serotype 4 (strain Sb227)

Class: Cofactor biosynthesis

Sub-pathway: nicotinate D-ribonucleotide from nicotinate
Step 1 of 1: Nicotinate phosphoribosyltransferase, gene pncB (SBO_2222), UniProt Q31YR6, EC 6.3.4.21
  5-phospho-alpha-D-ribose 1-diphosphate + nicotinate + ATP + H2O = nicotinate beta-D-ribonucleotide + ADP + phosphate + diphosphate [RHEA:36163]
  Evidence for the pathway: by sequence model

Sub-pathway: deamido-NAD(+) from nicotinate D-ribonucleotide
Step 1 of 1: Probable nicotinate-nucleotide adenylyltransferase, gene nadD (SBO_0503), UniProt Q324Q5, EC 2.7.7.18
  nicotinate beta-D-ribonucleotide + ATP + H(+) = deamido-NAD(+) + diphosphate [RHEA:22860]
  Function: Catalyzes the reversible adenylation of nicotinate mononucleotide (NaMN) to nicotinic acid adenine dinucleotide (NaAD).
  Evidence for the pathway: by sequence model

Sub-pathway: NAD(+) from deamido-NAD(+) (ammonia route)
Step 1 of 1: NH(3)-dependent NAD(+) synthetase, gene nadE (SBO_1350), UniProt Q321N2, EC 6.3.1.5
  deamido-NAD(+) + NH4(+) + ATP = AMP + diphosphate + NAD(+) + H(+) [RHEA:21188]
  Function: Catalyzes the ATP-dependent amidation of deamido-NAD to form NAD. Uses ammonia as a nitrogen source.
  Evidence for the pathway: by sequence model

Sub-pathway: quinolinate from iminoaspartate
Step 1 of 1: Quinolinate synthase, gene nadA (SBO_0605), UniProt Q324G9, EC 2.5.1.72
  iminosuccinate + dihydroxyacetone phosphate => quinolinate + phosphate + 2 H2O + H(+) [RHEA:25888]
  Cofactors: [4Fe-4S] cluster
  Location: Cytoplasm
  Evidence for the pathway: by sequence model
